# Pegbovigrastim (USAN/INN)
KEGG drug D10447

Properties:
- Formula: C859H1370N236O248S9 . [C2H4O]n
- Type: Peptide
- Sequence: TPLGPARSLP QSFLLKCLEQ VRKIQADGAE LQERLCAAHK LCHPEELMLL RHSLGIPQAP LSSCSSQSLQ LTSCLNQLHG GLFLYQGLLQ ALAGISPELA PTLDTLQLDV TDFATNIWLQ MEDLGAAPAV QPFQGAMPTF TSAFQRRAGG VLVASQLHRF LELAYRGLRY LAEP (Disulfide bridge: 36-42, 64-74; Modified residue: 133 F=4-(methoxyPEGcarbonylaminoethoxyiminoethyl) Phe)

Efficacy:
- Anti-inflammatory (veterinary)

Class:
- Immunological agent
- DG01753  Colony stimulating factor
- DG01781  Granulocyte colony stimulating factor (G-CSF)

Classification:
- Drug groups > Immunological agent > DG01753  Colony stimulating factor > DG01781  Granulocyte colony stimulating factor (G-CSF)

Comment:
- Reducing clinical mastitis in dairy cows

Cross-references:
- CAS: 1363409-60-2
- PubChem: 172232540
